L-lysine biosynthesis via DAP pathway in Methanococcus aeolicus (strain ATCC BAA-1280 / DSM 17508 / OCM 812 / Nankai-3)

Class: Amino-acid biosynthesis

Sub-pathway: (S)-tetrahydrodipicolinate from L-aspartate
Step 3 of 4: 4-hydroxy-tetrahydrodipicolinate synthase, gene dapA (Maeo_0908), UniProt A6UVG7, EC 4.3.3.7
  L-aspartate 4-semialdehyde + pyruvate = (2S,4S)-4-hydroxy-2,3,4,5-tetrahydrodipicolinate + H2O + H(+) [RHEA:34171]
  Location: Cytoplasm
  Evidence for the pathway: by sequence model
Step 4 of 4: 4-hydroxy-tetrahydrodipicolinate reductase, gene dapB (Maeo_0670), UniProt A6UUT2, EC 1.17.1.8
  (S)-2,3,4,5-tetrahydrodipicolinate + NAD(+) + H2O = (2S,4S)-4-hydroxy-2,3,4,5-tetrahydrodipicolinate + NADH + H(+) [RHEA:35323]
  (S)-2,3,4,5-tetrahydrodipicolinate + NADP(+) + H2O = (2S,4S)-4-hydroxy-2,3,4,5-tetrahydrodipicolinate + NADPH + H(+) [RHEA:35331]
  Location: Cytoplasm
  Evidence for the pathway: by sequence model

Sub-pathway: DL-2,6-diaminopimelate from LL-2,6-diaminopimelate
Step 1 of 1: Diaminopimelate epimerase, gene dapF (Maeo_0204), UniProt A6UTH4, EC 5.1.1.7
  (2S,6S)-2,6-diaminopimelate = meso-2,6-diaminopimelate [RHEA:15393]
  Location: Cytoplasm
  Function: Catalyzes the stereoinversion of LL-2,6-diaminopimelate (L,L-DAP) to meso-diaminopimelate (meso-DAP), a precursor of L-lysine.
  Evidence for the pathway: by sequence model
